A KEGG ortholog group

## Functional classification
* KEGG Orthology (KO) > Brite Hierarchies > Protein families: metabolism > Glycosyltransferases
* Glycosyltransferases > GPI-anchor biosynthesis > Lipophosphoglycan

The ortholog described above: phosphoglycan beta-1,3-galactosyltransferase
KEGG ortholog K13673
Symbol: SCG
EC: 2.4.1.-

## Cross-references
* CAZy: GT67

## References
* Dobson DE et al. Functional identification of galactosyltransferases (SCGs) required for species-specific modifications of the lipophosphoglycan adhesin controlling Leishmania major-sand fly interactions. J Biol Chem 278:15523-31 (2003) doi:10.1074/jbc.M301568200
